Organism: Homo sapiens
Source: HumanCyc 17.1

Steps (part 5 of 5):
9. 5-diphospho-1D-myo-inositol (1,2,3,4,6)pentakisphosphate + ATP => ADP + 1,5-bisdiphosphoinositol-1D-myo-inositol (2,3,4,6)tetrakisphosphate (EC 2.7.4.24)
   enzyme: 5-diphosphoinositol-pentakisphosphate 1-kinase, encoded by PPIP5K2; evidence: experimental, PMID 18981179. Note: inositol hexakisphosphate/diphosphoinositol-pentakisphosphate kinase 2(PPIP5K) is a 1/3-kinase that catalyzes the addition of a second phosphate group to a phosphate group at positions 1 or 3 of the inositol ring. The enzyme can accept phytate, forming 1D-myo-inositol 1-diphosphate 2,3,4,5,6-pentakisphosphate and 1D-myo-inositol 3-diphosphate 1,2,4,5,6-pentakisphosphate, or it can act on the product of IP6K enzymes, 1D-myoinositol 5-diphosphate 1,2,3,4,6-pentakisphosphate, to generate either 1D-myo-inositol 1,5-bis(diphosphate) 2,3,4,6-tetrakisphosphate or 3,5-bisdiphosphoinositol-1D-myo-inositol 2,3,4,6-tetrakisphosphate [PMID 18981179]. The enzyme was initially identified and purified from rat brain [PMID 17702752]. BLAST searches against the rat protein sequence detected two human isoforms, named HS09822 and HS07278. Recombinant human HS07278, expressed in Escherichia coli, was found to phosphorylate a diphospho-1D-myo-inositol pentakisphosphate to a bis(diphospho)-1D-myo-inositol tetrakisphosphate. Overexpression in human embryonic kidney cells substantially increased levels of (PP)2-InsP4 [PMID 17702752]. The genes encoding the two isoenzymes were independently and simultaneously isolated by a second group [PMID 17690096]. Northern blot analysis indicated that HS09822 is expressed in a variety of tissues and is enriched in skeletal muscle, heart, and brain. Upon the purification of recombinant proteins, this group found that the proteins also catalyzed a robust IP6 kinase activity [PMID 17690096]. A subsequent publication reported that the enzyme phosphorylates phytate to a product that is different from the product of the IP6K enzymes (which are 5-kinases). The exact nature of the products was not known at the time, but it was suggested that the enzyme probably phosphorylates the 4/6 positions [PMID 17412958]. However, uppon development of better techniques, it was shown that the enzyme is a 1/3 kinase [PMID 18981179]. The enzyme was shown to be activated by osmotic stress [PMID 17702752].
   enzyme: Inositol hexakisphosphate and diphosphoinositol-pentakisphosphate kinase 1, encoded by PPIP5K1; located in cytosol. Note: inositol hexakisphosphate and diphosphoinositol-pentakisphosphate kinase 1 (PPIP5K) is a 1/3-kinase that catalyzes the addition of a second phosphate group to a phosphate group at positions 1 or 3 of the inositol ring. The enzyme can accept phytate, forming 1D-myo-inositol 1-diphosphate 2,3,4,5,6-pentakisphosphate and 1D-myo-inositol 3-diphosphate 1,2,4,5,6-pentakisphosphate, or it can act on the product of IP6K enzymes, 1D-myoinositol 5-diphosphate 1,2,3,4,6-pentakisphosphate, to generate either 1D-myo-inositol 1,5-bis(diphosphate) 2,3,4,6-tetrakisphosphate or 3,5-bisdiphosphoinositol-1D-myo-inositol 2,3,4,6-tetrakisphosphate [PMID 18981179]. The enzyme was initially identified and purified from rat brain [PMID 17702752]. BLAST searches against the rat protein sequence detected two human isoforms, named HS09822 and HS07278. Recombinant human HS09822, expressed in Escherichia coli, was found to phosphorylate a diphospho-1D-myo-inositol pentakisphosphate to a bis(diphospho)-1D-myo-inositol tetrakisphosphate with Vmax = 8.3 nmol/mg of protein/min [PMID 17702752]. The genes encoding the two isoenzymes were independently and simultaneously isolated by a second group [PMID 17690096]. Northern blot analysis indicated that HS09822 is expressed in a variety of tissues and is enriched in skeletal muscle, heart, and brain. Upon the purification of recombinant proteins, this group found that the proteins also catalyzed a robust IP6 kinase activity [PMID 17690096]. A subsequent publication reported that the enzyme phosphorylates phytate to a product that is different from the product of the IP6K enzymes (which are 5-kinases). The exact nature of the products was not known at the time, but it was suggested that the enzyme probably phosphorylates the 4/6 positions [PMID 17412958]. However, uppon development of better techniques, it was shown that the enzyme is a 1/3 kinase [PMID 18981179]. The enzyme was shown to be activated by osmotic stress [PMID 17702752].
   enzyme: Inositol hexakisphosphate and diphosphoinositol-pentakisphosphate kinase 2, encoded by PPIP5K2. Note: inositol hexakisphosphate/diphosphoinositol-pentakisphosphate kinase 2(PPIP5K) is a 1/3-kinase that catalyzes the addition of a second phosphate group to a phosphate group at positions 1 or 3 of the inositol ring. The enzyme can accept phytate, forming 1D-myo-inositol 1-diphosphate 2,3,4,5,6-pentakisphosphate and 1D-myo-inositol 3-diphosphate 1,2,4,5,6-pentakisphosphate, or it can act on the product of IP6K enzymes, 1D-myoinositol 5-diphosphate 1,2,3,4,6-pentakisphosphate, to generate either 1D-myo-inositol 1,5-bis(diphosphate) 2,3,4,6-tetrakisphosphate or 3,5-bisdiphosphoinositol-1D-myo-inositol 2,3,4,6-tetrakisphosphate [PMID 18981179]. The enzyme was initially identified and purified from rat brain [PMID 17702752]. BLAST searches against the rat protein sequence detected two human isoforms, named HS09822 and HS07278. Recombinant human HS07278, expressed in Escherichia coli, was found to phosphorylate a diphospho-1D-myo-inositol pentakisphosphate to a bis(diphospho)-1D-myo-inositol tetrakisphosphate. Overexpression in human embryonic kidney cells substantially increased levels of (PP)2-InsP4 [PMID 17702752]. The genes encoding the two isoenzymes were independently and simultaneously isolated by a second group [PMID 17690096]. Northern blot analysis indicated that HS09822 is expressed in a variety of tissues and is enriched in skeletal muscle, heart, and brain. Upon the purification of recombinant proteins, this group found that the proteins also catalyzed a robust IP6 kinase activity [PMID 17690096]. A subsequent publication reported that the enzyme phosphorylates phytate to a product that is different from the product of the IP6K enzymes (which are 5-kinases). The exact nature of the products was not known at the time, but it was suggested that the enzyme probably phosphorylates the 4/6 positions [PMID 17412958]. However, uppon development of better techniques, it was shown that the enzyme is a 1/3 kinase [PMID 18981179]. The enzyme was shown to be activated by osmotic stress [PMID 17702752].
   enzyme: 5-diphosphoinositol-pentakisphosphate 1-kinase, encoded by PPIP5K1; located in cytosol; evidence: experimental, PMID 18981179. Note: inositol hexakisphosphate and diphosphoinositol-pentakisphosphate kinase 1 (PPIP5K) is a 1/3-kinase that catalyzes the addition of a second phosphate group to a phosphate group at positions 1 or 3 of the inositol ring. The enzyme can accept phytate, forming 1D-myo-inositol 1-diphosphate 2,3,4,5,6-pentakisphosphate and 1D-myo-inositol 3-diphosphate 1,2,4,5,6-pentakisphosphate, or it can act on the product of IP6K enzymes, 1D-myoinositol 5-diphosphate 1,2,3,4,6-pentakisphosphate, to generate either 1D-myo-inositol 1,5-bis(diphosphate) 2,3,4,6-tetrakisphosphate or 3,5-bisdiphosphoinositol-1D-myo-inositol 2,3,4,6-tetrakisphosphate [PMID 18981179]. The enzyme was initially identified and purified from rat brain [PMID 17702752]. BLAST searches against the rat protein sequence detected two human isoforms, named HS09822 and HS07278. Recombinant human HS09822, expressed in Escherichia coli, was found to phosphorylate a diphospho-1D-myo-inositol pentakisphosphate to a bis(diphospho)-1D-myo-inositol tetrakisphosphate with Vmax = 8.3 nmol/mg of protein/min [PMID 17702752]. The genes encoding the two isoenzymes were independently and simultaneously isolated by a second group [PMID 17690096]. Northern blot analysis indicated that HS09822 is expressed in a variety of tissues and is enriched in skeletal muscle, heart, and brain. Upon the purification of recombinant proteins, this group found that the proteins also catalyzed a robust IP6 kinase activity [PMID 17690096]. A subsequent publication reported that the enzyme phosphorylates phytate to a product that is different from the product of the IP6K enzymes (which are 5-kinases). The exact nature of the products was not known at the time, but it was suggested that the enzyme probably phosphorylates the 4/6 positions [PMID 17412958]. However, uppon development of better techniques, it was shown that the enzyme is a 1/3 kinase [PMID 18981179]. The enzyme was shown to be activated by osmotic stress [PMID 17702752].
   follows step 3

Genes (7): IP6K3, IPMK, IP6K2, IP6K1, PPIP5K1, PPIP5K2, IPPK

Pathway name: inositol pyrophosphates biosynthesis (part 5 of 5)
